AAMP (Homo sapiens): relations recorded in Comparative Toxicogenomics Database
Pathway Commons computed the links between genes from records about chemicals. Many just mean that two genes share a chemical or a treatment in the cited papers.

AAMP has its expression controlled by INS [PMID 28628672]; PPARA [PMID 19710929].
AAMP has its state changed by ABCC1 [PMID 12018890, 23052202, 26598702]; AQP9 [PMID 15336539, 16968895, 19100828, 23563754, 25953102, 26598702]; CSF3 [PMID 22940758, 26598702]; OGA; SLC2A1 [PMID 17064664, 26598702].
AAMP is affected by 2-amino-14,16-dimethyloctadecan-3-ol [PMID 32044396]; 3-isobutyl-1-methyl-7H-xanthine [PMID 28628672]; Arsenic Trioxide [PMID 26598702]; CGP 52608 [PMID 28238834]; N(alpha)-methyl-L-tryptophan [PMID 31054353]; Resveratrol [PMID 23557933]; Selenium [PMID 19244175]; Vitamin E [PMID 19244175]; aristolochic acid A [PMID 33212167]; bicalutamide [PMID 16631469]; bisphenol A [PMID 28628672, 37567409]; cadmium atom [PMID 35301059]; dexamethasone [PMID 28628672]; diethylstilbestrol [PMID 36621641]; doxorubicin [PMID 29803840]; enzyme inhibitor [PMID 23301498]; indometacin [PMID 28628672]; ketoconazole [PMID 36621641]; nickel atom [PMID 23195993]; oxaliplatin [PMID 17762391]; ozone [PMID 35430440]; pirinixic acid [PMID 19710929]; progesterone [PMID 18497975]; valproic acid [PMID 29154799].
AAMP is in a complex with RORA.